Targeting the EGFR signaling pathway in cancer therapy
Targeting the EGFR signaling pathway in cancer therapy. Parthasarathy Seshacharyulu, et al. Expert Opin Ther Targets. ;16(1):15-31. PMC3291787, F1b

EGFR can specifically bind with EGF, TGF-α, AR, BTC and EPR ligands. HER2 is an orphan receptor with no known ligand. HER3 lacks intrinsic tyrosine kinase domain and binds to Herregulin-1, 2 (HRG-1&2). HER4 binds to HRG1-4, NRG1-4, HB-EGF, BTC and EPR.

Possible Homo sapiens genes, matched automatically to the figure's text: TGFA, HRG, BTC, AR, EGF, HBEGF
Possible Mus musculus genes, matched automatically to the figure's text: Tgfa, Hrg, Btc, hb, Ar, Egf, Nrg2, Hbegf
